Possible Homo sapiens genes, matched automatically to the figure's text: ZRANB3, PCNA, HLTF, REV1, POLI, POLL, POLN, PRIMPOL, PCLO

Caption: Model for p53 level-dependent DDT pathway choices. Identified by key molecular components as outlined in the text. Briefly, high p53 levels (0 and 0.25 ng/ml) slow down DNA replication by complex formation with POLι and idling () triggering HLTF- and ZRANB3- mediated fork remodeling at the highest p53 level (0 ng/ml). Low p53 levels (2.5 ng/ml) unleash fast DNA synthesis through TLS activities e.g. by POLι or POLη. At minimal p53 levels (4500 ng/ml) and reduced level of its target gene product POLη, PRIMPOL plays a key role in elongating DNA replication tracks. Such unrestrained repriming entails DNA replication stress and sensitizes cells to exogenous replication stress. An additional role of PRIMPOL in fork slow-down at high p53 levels (0 and 0.25 ng/ml) may involve repression of fast TLS such as initiated by POLη and/or gap formation promoting recombination-mediated template switch (). REV1 as TLS-POL loader, REV3L as TLS extender of TLS-POLs () and gap filler post-PRIMPOL (,) as well as HLTF promoting mono- and poly-ubiquitination of PCNA (,,,) are epistatic with multiple activities.
Paper: The levels of p53 govern the hierarchy of DNA damage tolerance pathway usage. Bryan A Castaño, et al. Nucleic Acids Res. 2024 Apr 24;52(7):3740-3760. PMC11039994, F8
Pathway figure: Levels of p53 govern the hierarchy of DNA damage tolerance pathway usage
